The Helical Peptide-modified Pillar[5]arene Pore-forming (Pilararene) Family (TC 1.D.87)

Transporter Classification Database family. Class 1: Channels/Pores; subclass 1.D: Non-Ribosomally Synthesized Channels.

The Helical Peptide-modified Pillar[5]arene Pore-forming (Pilararene) Family

1,4-Dimethoxypillar[5]arene (DMpillar[5]arene), the first pillararene, was reported by Ogoshi et al. 2008 who catalyzed dimethoxybenzene using a Lewis acid with paraformaldehyde to obtain 1,4-dimethoxypillar[5]arene. The methoxy groups of DMpillar[5]arene were deprotected to give a cylindrical or 'pillar' in shape compound composed of aromatic or 'arene' moieties. Multiple chemists refer to the macrocycle as 'pillarene'. Pillararenes are composed of hydroquinone units linked by methylene bridges at para-positions. Its features a symmtrical pillar architecture with two identical cavity gates. Pillar[5]arene is the most conformationally stable member in this family. Due to the close proximity of many electron-rich hydroquinones, the cavity of pillararenes are able to form strong association complexes with electron-poor species. Also, derivatives of the pillararenes can be generated by modifying the hydroxyl groups at all positions or selectively on one or two positions (Strutt et al. 2011).

Five unimolecular tubular channels with different lengths (2.4 -4.0 nm) can be formed (Xin et al. 2017). The varying lengths of these channels have significant impact on their transmembrane transport properties, which are directly correlated with their antimicrobial activities and inversely correlated with their haemolytic toxicities. The longer channels transport cations (i.e., H+ and K+) most efficiently. By further structural optimization, these new channels can reach high antimicrobial activity with low haemolytic toxicity, with the potential to serve as systemic antibiotics (Xin et al. 2017).